Reaction: NADH + CDP-4-dehydro-6-deoxy-alpha-D-glucose = CDP-4-dehydro-3-6-dideoxy-D-glucose + NAD(+) + H2O
Not balanced or not checked.
Compounds:
- NADH (MNXM10; chebi:57945), C21H27N7O14P2, charge -2, SMILES NC(=O)C1=CN([C@@H]2O[C@H](COP(=O)([O-])OP(=O)([O-])OC[C@H]3O[C@@H](N4C=NC5=C4N=CN=C5N)[C@H](O)[C@@H]3O)[C@@H](O)[C@H]2O)C=CC1
- CDP-4-dehydro-6-deoxy-alpha-D-glucose (MNXM1370; chebi:138808), C15H21N3O15P2, charge -2, SMILES C[C@H]1O[C@H](OP(=O)([O-])OP(=O)([O-])OC[C@H]2O[C@@H](N3C=CC(N)=NC3=O)[C@H](O)[C@@H]2O)[C@H](O)[C@@H](O)C1=O
- CDP-4-dehydro-3-6-dideoxy-D-glucose (MNXM148139; biggM:cdp4dh36ddglc)
- NAD(+) (MNXM8; chebi:57540), C21H26N7O14P2, charge -1, SMILES NC(=O)C1=CC=C[N+]([C@@H]2O[C@H](COP(=O)([O-])OP(=O)([O-])OC[C@H]3O[C@@H](N4C=NC5=C4N=CN=C5N)[C@H](O)[C@@H]3O)[C@@H](O)[C@H]2O)=C1
- H2O (WATER; mnx:WATER), H2O, charge 0, SMILES [H]O[H]

The same reaction in each source database:
- BiGG: H2O H2O + Nicotinamide adenine dinucleotide + CDP-4-dehydro-3-6-dideoxy-D-glucose = H+ + Nicotinamide adenine dinucleotide - reduced + CDP-4-dehydro-6-deoxy-D-glucose

Names: CDP 4 dehydro 6 deoxyglucose reductase

Source identifiers: BiGG CDP4D6DGLCRx
MetaNetX MNXR96546
